Pathway figure: Crosstalk between PAK1 and other cancer-related pathways
Paper: P21-Activated Kinase 1: Emerging biological functions and potential therapeutic targets in Cancer. Dahong Yao, et al. Theranostics. 2020;10(21):9741-9766. PMC7449905, Figure 9
Possible Homo sapiens genes, matched automatically to the figure's text: TEAD1, TEAD2, TEAD4, TEAD3, MTOR, PAK1

Caption: The crosstalk between PAK1 and other cancer-related pathways. PAK1 can also regulate the proliferation and cytoskeletal movement of cancer cells via crosstalk with the Hippo-YAP signaling pathway and the TGF-β signaling pathway. In addition, PAK1 can promote tumorigenesis and angiogenesis through Notch and STAT5 signaling pathways activation.
